YLPM1 (Homo sapiens): relations recorded in Comparative Toxicogenomics Database
Pathway Commons computed the links between genes from records about chemicals. Many just mean that two genes share a chemical or a treatment in the cited papers.

YLPM1 has its expression controlled by FGF2 [PMID 37664457]; NOG [PMID 27188386].
YLPM1 has its state changed by AQP7 [PMID 11972053, 32406909]; AQP9 [PMID 11972053, 19341753, 32406909]; AS3MT [PMID 28537708, 32406909]; CTSL [PMID 23968587, 32406909]; GSTO1 [PMID 16930657, 32406909]; OGA; PNP [PMID 12928150, 19248796, 32406909]; SLCO1B1 [PMID 16479312, 32406909].
YLPM1 is affected by 4,4'-sulfonyldiphenol [PMID 31945527]; Arsenic Trioxide [PMID 20458559]; FR900359 [PMID 37730182]; Selenium [PMID 19244175]; Vitamin E [PMID 19244175]; all-trans-retinoic acid [PMID 33167477]; arsenite(3-) [PMID 32406909]; benzo[a]pyrene diol epoxide I [PMID 19150397]; butanal [PMID 26079696]; caffeine [PMID 35688186]; cisplatin [PMID 27594783]; cobalt dichloride [PMID 19376846]; dicrotophos [PMID 28302478]; dorsomorphin [PMID 27188386]; doxorubicin [PMID 29803840]; enzyme inhibitor [PMID 23301498]; ivermectin [PMID 32959892]; mercury dichloride [PMID 27188386]; phenylmercury acetate [PMID 26272509, 27188386]; ribonucleotide; titanium dioxide [PMID 34973136]; urethane [PMID 28818685]; valproic acid [PMID 23179753, 24383497, 24935251]; vorinostat [PMID 27188386].
YLPM1 is in a complex with G3BP1.